(9Z,12Z,15Z,18Z,21Z)-Tetracosaheptaenoyl-CoA (cpd14888) in ModelSEED biochemistry

formula C45H68N7O17P3S, charge -4, mass 1104.0; SMILES CC/C=C\C/C=C\C/C=C\C/C=C\C/C=C\CCCCCCCC(=O)SCCNC(=O)CCNC(=O)[C@H](O)C(C)(C)COP(=O)([O-])OP(=O)([O-])OC[C@H]1O[C@@H](n2cnc3c(N)ncnc32)[C@H](O)[C@@H]1OP(=O)([O-])[O-]; InChIKey BNAMTMVBOVNNSH-AFQBPCMKSA-J

Synonyms: (9Z,12Z,15Z,18Z,21Z)-tetracosa-9,12,15,18,21-pentaenoyl-CoA; (9Z,12Z,15Z,18Z,21Z)-tetracosapentaenoyl-CoA; (9Z,12Z,15Z,18Z,21Z)-tetracosapentaenoyl-coenzyme A(4-); 3'-phosphonatoadenosine 5'-{3-[(3R)-3-hydroxy-2,2-dimethyl-4-oxo-4-({3-[(2-{[(9Z,12Z,15Z,18Z,21Z)-tetracosa-9,12,15,18,21-pentaenoyl]sulfanyl}ethyl)amino]-3-oxopropyl}amino)butyl] diphosphate}; all-cis-9,12,15,18,21-tetracosapentaenoyl-CoA; tetracosapentaenoyl-CoA

KEGG C16167; MetaCyc CPD-17331; ChEBI 74083; BiGG tetpent3coa

Formed in:
- NADPH + H+ + (2E,9Z,12Z,15Z,18Z,21Z)-tetracosahexaenoyl-CoA => NADP + (9Z,12Z,15Z,18Z,21Z)-Tetracosaheptaenoyl-CoA (rxn44969)
Consumed in:
- O2 + 2 H+ + (9Z,12Z,15Z,18Z,21Z)-Tetracosaheptaenoyl-CoA + 2 FERROCYTOCHROME-B5 <=> 2 H2O + (6Z,9Z,12Z,15Z,18Z,21Z)-Tetracosahexaenoyl-CoA + 2 FERRICYTOCHROME-B5 (rxn42577)
- O2 + 2 H+ + (9Z,12Z,15Z,18Z,21Z)-Tetracosaheptaenoyl-CoA + 2 Fe(II)-[cytochrome b5] <=> 2 H2O + (6Z,9Z,12Z,15Z,18Z,21Z)-Tetracosahexaenoyl-CoA + 2 Fe(III)-[cytochrome b5] (rxn50587)
- H+ + Malonyl-CoA + (9Z,12Z,15Z,18Z,21Z)-Tetracosaheptaenoyl-CoA <=> CoA + CO2 + 3-oxo-(11Z,14Z,17Z,20Z,23Z)-hexacosapentaenoyl-CoA (rxn50634)